N-Formyl-L-aspartate (cpd00769) in ModelSEED biochemistry

formula C5H5NO5, charge -2, mass 159.0; SMILES O=CN[C@@H](CC(=O)[O-])C(=O)[O-]; InChIKey MQUUQXIFCBBFDP-VKHMYHEASA-L

Synonyms: (2S)-2-(formylamino)butanedioate; formyl aspartate

KEGG C01044; MetaCyc CPD-583; ChEBI 16923

Formed in:
- H2O + N-Formimino-L-aspartate => NH3 + N-Formyl-L-aspartate (rxn02282, EC 3.5.3.5)
Consumed in:
- H2O + N-Formyl-L-aspartate <=> L-Aspartate + Formate (rxn00376, EC 3.5.1.15, 3.5.1.8)